MNXR161587: Phospholipid: diacylglycerol acyltransferase (14:0/20:4(5Z,8Z,11Z,14Z)/16:1(9Z))

Reaction: 1,2-Diacyl-sn-glycerol(14:0/20:4(5Z,8Z,11Z,14Z)) (MNXM1091507) + Phosphatidylcholine(18:2(9Z,12Z)/16:1(9Z)) (MNXM1093780) = 1-18:2(9Z,12Z)-2-lysophosphatidylcholine (MNXM1091653) + Triacylglycerol (14:0/20:4(5Z,8Z,11Z,14Z)/16:1(9Z)) (MNXM1094161)
Not balanced or not checked.
Compounds:
- 1,2-Diacyl-sn-glycerol(14:0/20:4(5Z,8Z,11Z,14Z)) (MNXM1091507; biggM:12dgr140204n6)
- Phosphatidylcholine(18:2(9Z,12Z)/16:1(9Z)) (MNXM1093780; biggM:pc182n61619Z)
- 1-18:2(9Z,12Z)-2-lysophosphatidylcholine (MNXM1091653; biggM:1agpc182)
- Triacylglycerol (14:0/20:4(5Z,8Z,11Z,14Z)/16:1(9Z)) (MNXM1094161; biggM:tag140204n61619Z)

The same reaction in each source database:
- BiGG PLDAGAT_MYRS_ARA_HDE_PC_8_c (Phospholipid: diacylglycerol acyltransferase (14:0/20:4(5Z,8Z,11Z,14Z)/16:1(9Z))): 1-18:2(9Z,12Z)-2-lysophosphatidylcholine + Triacylglycerol (14:0/20:4(5Z,8Z,11Z,14Z)/16:1(9Z)) = Phosphatidylcholine(18:2(9Z,12Z)/16:1(9Z)) + 1,2-Diacyl-sn-glycerol(14:0/20:4(5Z,8Z,11Z,14Z))
